Organism: Homo sapiens
Source: CollecTRI2
Regulator class: candidate transcription cofactor
Content: signed links from curated resources and from text mining of abstracts (ExTRI2); counts in brackets are statements of an increase or a decrease

Activated targets (18):
- AKAP9 (A-kinase anchoring protein 9): ExTRI2 (5 up, 0 down); PMID 26887056
- AKT1 (AKT serine/threonine kinase 1): ExTRI2 (6 up, 1 down); PMID 26887384, 26099172, 29069776, 30675221, 36303126, 17332336, 24703948, 28606154
- AKT3 (AKT serine/threonine kinase 3): ExTRI2 (2 up, 0 down); PMID 34092081
- BCL2L1 (BCL2 like 1): ExTRI2; PMID 36869126
- CDH2 (cadherin 2): ExTRI2; PMID 26887384
- CHEK1 (checkpoint kinase 1): ExTRI2; PMID 32194790
- CXCL10 (C-X-C motif chemokine ligand 10): ExTRI2; PMID 23405030
- IFNL1 (interferon lambda 1): ExTRI2 (2 up, 0 down); PMID 23405030
- MAPK1 (mitogen-activated protein kinase 1): ExTRI2; PMID 17332336
- MAPK3 (mitogen-activated protein kinase 3): ExTRI2; PMID 17332336
- MCM2 (minichromosome maintenance complex component 2): ExTRI2; PMID 38216547
- MMP9 (matrix metallopeptidase 9): ExTRI2; PMID 26887384, 25833691
- RAC1 (Rac family small GTPase 1): ExTRI2; PMID 24550521
- SMN2 (survival of motor neuron 2, centromeric): ExTRI2; PMID 26013829
- SNAI1 (snail family transcriptional repressor 1): ExTRI2; PMID 26887384
- SRSF1 (serine and arginine rich splicing factor 1): ExTRI2 (3 up, 0 down); PMID 27616424, 17223538, 32182205, 32093544, 20938052, 19477182, 21728354, 30478176 and 1 more
- SRSF2 (serine and arginine rich splicing factor 2): ExTRI2; PMID 21157427
- VEGFA (vascular endothelial growth factor A): ExTRI2 (4 up, 1 down); PMID 25381816, 35302878, 25010863, 27616424, 22172722, 37456522, 33997701, 35568131 and 7 more

Repressed targets (4):
- EGFR (epidermal growth factor receptor): ExTRI2 (1 up, 1 down); PMID 36869126, 32994315
- IGF1R (insulin like growth factor 1 receptor): ExTRI2; PMID 32994315
- CDH1 (cadherin 1): ExTRI2; PMID 26887384
- MCL1 (MCL1 apoptosis regulator, BCL2 family member): ExTRI2; PMID 25140042

Targets with no sign in the literature, given a positive sign by the database's default rules (16):
- BAX (BCL2 associated X, apoptosis regulator): ExTRI2; PMID 25833691
- BCL2 (BCL2 apoptosis regulator): ExTRI2; PMID 25833691
- CIRBP (cold inducible RNA binding protein): ExTRI2; PMID 34738012
- FLT1 (fms related receptor tyrosine kinase 1): ExTRI2; PMID 34433435
- HIF1A (hypoxia inducible factor 1 subunit alpha): ExTRI2; PMID 25833691
- LBR (lamin B receptor): ExTRI2; PMID 27105349, 28627136
- MAPK8 (mitogen-activated protein kinase 8): ExTRI2; PMID 26099172
- MIR150 (microRNA 150): ExTRI2; PMID 34092081
- MMP2 (matrix metallopeptidase 2): ExTRI2; PMID 25833691
- RNPS1 (RNA binding protein with serine rich domain 1): ExTRI2; PMID 19477182, 24984036, 21728354, 24074032
- RRM2 (ribonucleotide reductase regulatory subunit M2): ExTRI2; PMID 19886675
- RS1 (retinoschisin 1): ExTRI2; PMID 26013829
- SLC39A14 (solute carrier family 39 member 14): ExTRI2; PMID 20938052
- SNRNP70 (small nuclear ribonucleoprotein U1 subunit 70): ExTRI2; PMID 35730996
- SOX2 (SRY-box transcription factor 2): ExTRI2; PMID 30675221
- UCA1 (urothelial cancer associated 1): ExTRI2; PMID 25967360, 25866223

Regulator: SRPK1 (SRSF protein kinase 1)
